MNXR110975: (S)-N-acetylphenylethylamine:H2O hydrolase

Reaction: acetate (MNXM26) + 2-phenylethylamine (MNXM660) = N-(2-phenylethyl)acetamide (MNXM4054) + H2O (WATER)
Mass and charge balanced.
Compounds:
- acetate (MNXM26; chebi:30089), C2H3O2, charge -1, SMILES CC(=O)[O-]
- 2-phenylethylamine (MNXM660; chebi:225237), C8H12N, charge 1, SMILES [NH3+]CCC1=CC=CC=C1
- N-(2-phenylethyl)acetamide (MNXM4054; chebi:18177), C10H13NO, charge 0, SMILES CC(=O)NCCC1=CC=CC=C1
- H2O (WATER; mnx:WATER), H2O, charge 0, SMILES [H]O[H]
EC numbers: 3.5.1.76 (arylalkyl acylamidase); 3.5.1.85 ((S)-N-acetyl-1-phenylethylamine hydrolase)

The same reaction in each source database:
- KEGG R07301 ((S)-N-acetylphenylethylamine:H2O hydrolase): N-(2-Phenylethyl)-acetamide + H2O <=> Phenethylamine + Acetate
- MetaCyc 3.5.1.85-RXN: H2O + N-acetylphenylethylamine => acetate + 2-phenylethylamine
- Rhea 23952: N-(2-phenylethyl)acetamide + H2O = 2-phenylethylamine + acetate
- ModelSEED rxn05053 ((S)-N-acetylphenylethylamine:H2O hydrolase; (S)-N-acetyl-1-phenylethylamine amidohydrolase; (S)-N-acetyl-1-phenylethylamine hydrolase; R07301): H2O + N-Acetylphenylethylamine = Acetate + Phenethylamine
